Spironolactone
Microtus ochrogaster, Comparative Toxicogenomics Database, MeSH D013148

Interactions in context:
- Spironolactone binds to and results in decreased activity of NR3C2 protein (PMID 15961248)
